A biochemical reaction

Equation
Tetracycline + Coenzyme F420 <=> 5a,11a-Dehydrotetracycline + Reduced coenzyme F420

Compounds
* Coenzyme F420 (C00876, C29H36N5O18P)
* Reduced coenzyme F420 (C01080, C29H38N5O18P)
* 5a,11a-Dehydrotetracycline (C03206, C22H22N2O8)
* Tetracycline (C06570, C22H24N2O8)

Substrate-product pairs
* 5a,11a-Dehydrotetracycline / Tetracycline (RC01925)

Pathways
* Tetracycline biosynthesis (map00253)
* Biosynthesis of type II polyketide products (map01057)
* Metabolic pathways (map01100)
* Biosynthesis of secondary metabolites (map01110)

Modules
* Tetracycline/oxytetracycline biosynthesis, pretetramide => tetracycline/oxytetracycline (M00780)
* Chlortetracycline biosynthesis, pretetramide => chlortetracycline (M00823)

The reaction described above: tetracycline:coenzyme-F420 oxidoreductase
KEGG reaction R05459

Enzymes
* 5a,11a-dehydrotetracycline reductase (EC 1.3.98.4)

Orthologs
* 5a,11a-dehydrotetracycline reductase (oxyR, ctcR, K21301)

Cross-references
* RHEA: 50387

References
* Wang P et al. Uncovering the enzymes that catalyze the final steps in oxytetracycline biosynthesis. J Am Chem Soc 135:7138-41 (2013) PMID:23621493
